# Paltusotine
KEGG drug group DG03248

Class
Hormonal agent
DG01588  Somatostatin receptor agonist

Members
D12477  Paltusotine (USAN/INN)
D12478  Paltusotine hydrochloride (JAN/USAN)
